slbp (ZFIN:ZDB-GENE-030131-9686)
Organism: Danio rerio
Type: Gene Ontology causal activity model

Annotated activities:
- slbp acts causally upstream of or within photoreceptor cell differentiation [PMID 25106852]
- slbp acts causally upstream of or within brain morphogenesis [PMID 9007241]
- slbp acts causally upstream of or within neural retina development [PMID 25106852]
- slbp acts causally upstream of or within retinal ganglion cell axon guidance [PMID 25106852]
- slbp acts causally upstream of or within neuron differentiation [PMID 30695021]